INA (Homo sapiens): relations recorded in Comparative Toxicogenomics Database
Pathway Commons computed the links between genes from records about chemicals. Many just mean that two genes share a chemical or a treatment in the cited papers.

INA has its expression controlled by FGF2 [PMID 37664457]; INS [PMID 28628672]; PON1 [PMID 21673326].
INA has its state changed by OGA.
INA is affected by 1-nitropyrene [PMID 19041380]; 17beta-estradiol [PMID 23019147]; 2-palmitoylglycerol [PMID 37199045]; 3-isobutyl-1-methyl-7H-xanthine [PMID 28628672]; CGP 52608 [PMID 28238834]; Resveratrol [PMID 23557933]; S-(1,2-dichlorovinyl)-L-cysteine [PMID 35811015]; aldehyde [PMID 25014914]; all-trans-retinoic acid [PMID 16604517, 21934132, 24977338, 26498558]; antimycin A [PMID 33512557]; arsenite(3-) [PMID 23974009]; azoxystrobin [PMID 33512557]; benzo[a]pyrene [PMID 27901495]; birabresib [PMID 35486664]; bisphenol F [PMID 28628672]; butanal [PMID 26079696]; cytarabine [PMID 21198554]; deguelin [PMID 33512557]; dexamethasone [PMID 28628672]; diallyl trisulfide [PMID 19550292]; enzyme inhibitor [PMID 23301498]; fenpyroximate [PMID 33512557]; hydrogen peroxide [PMID 21179406]; hydroquinone O-beta-D-glucopyranoside [PMID 17103032]; indometacin [PMID 28628672].
INA is affected by ivermectin [PMID 32959892]; lipopolysaccharide [PMID 35811015]; methylisothiazolinone [PMID 31629900]; nickel atom [PMID 25583101]; pentanal [PMID 26079696]; picoxystrobin [PMID 33512557]; propanal [PMID 26079696]; pyrimidifen [PMID 33512557]; rotenone [PMID 33512557]; silicon dioxide [PMID 25351596, 25895662]; sulforaphane; tebufenpyrad [PMID 33512557]; thapsigargin [PMID 29453283]; triclosan [PMID 29596926, 30510588]; tunicamycin [PMID 22378314]; valproic acid [PMID 23179753, 24383497, 25192806, 25979313, 26072468, 28001369]; vorinostat [PMID 27188386].
INA is in a complex with RORA.